XMP biosynthesis via salvage pathway in Stutzerimonas stutzeri (strain A1501) (Pseudomonas stutzeri)

Class: Purine metabolism

Sub-pathway: XMP from xanthine
Step 1 of 1: Xanthine phosphoribosyltransferase, gene xpt (PST_0487), UniProt A4VGU2, EC 2.4.2.22
  XMP + diphosphate = xanthine + 5-phospho-alpha-D-ribose 1-diphosphate [RHEA:10800]
  Location: Cytoplasm
  Function: Converts the preformed base xanthine, a product of nucleic acid breakdown, to xanthosine 5'-monophosphate (XMP), so it can be reused for RNA or DNA synthesis.
  Evidence for the pathway: by sequence model
